ysaA
Bacillus subtilis 168, DBTBS 4.1

Genes
Genes Synonyms Direction Genome position Function COG ID
ysaA
+ 2958434..2959216 COG1011R

Operon evidence: Genome analysis; upstream and downstream genes are on the opposite strand
Reference: Wipat A, et al. (1996)

Promoters

No Data

Terminator

Terminator sequence Absolute position Position from stop codon Free energy [kcal/mol] Downstream of
AAAAAGCATGATCTCTTCAATGAGATCATGCTTTTTTATTTTATTT
     >>>>>>>>>>      <<<<<<<<<<
2959222..2959247
6..31
-17.6
ysaA
